Silver Compounds (part 2 of 2)
Mus musculus, Comparative Toxicogenomics Database, MeSH D018030

- Silver Compounds results in decreased embryonic cleavage, in Zygote (PMID 29964317)
- Silver Compounds results in increased glutathione metabolic process, in Hippocampus, Mitochondria (PMID 29550386)
- [Silver Compounds results in increased glutathione metabolic process] which results in decreased abundance of Glutathione, in Hippocampus, Mitochondria (PMID 29550386)
- Silver Compounds results in decreased inner cell mass cell differentiation, in Blastocyst (PMID 29964317)
- [Silver Compounds co-treated with Povidone] results in decreased maintenance of synapse structure, in CA3 Region, Hippocampal, Neurons (PMID 35697184)
- Silver Compounds results in increased negative regulation of ATP biosynthetic process, in Hippocampus, Mitochondria (PMID 29550386)
- acetyl-aspartyl-glutamyl-valyl-aspartal inhibits the reaction [Silver Compounds results in increased negative regulation of fertilization], in Oocytes (PMID 29964317)
- Silver Compounds results in increased negative regulation of fertilization, in Oocytes (PMID 29964317)
- Silver Compounds results in increased negative regulation of mitochondrial membrane potential, in Lung (PMID 32367270)
- [Silver Compounds co-treated with Povidone] results in increased negative regulation of mitochondrion organization, in CA3 Region, Hippocampal, Neurons (PMID 35697184)
- acetyl-aspartyl-glutamyl-valyl-aspartal inhibits the reaction [Silver Compounds results in increased negative regulation of oocyte maturation], in Oocytes (PMID 29964317)
- Silver Compounds results in increased negative regulation of oocyte maturation, in Oocytes (PMID 29964317)
- Silver Compounds results in decreased placenta development, in Placenta (PMID 29964317)
- acetyl-aspartyl-glutamyl-valyl-aspartal inhibits the reaction [Silver Compounds results in increased positive regulation of apoptotic process], in Blastocyst (PMID 29964317)
- Acetylcysteine inhibits the reaction [Silver Compounds results in increased positive regulation of apoptotic process], in Blastocyst (PMID 29964317)
- CDKN1A promotes the reaction [Silver Compounds results in increased positive regulation of apoptotic process], in Oocytes (PMID 29964317)
- Silver Compounds results in increased positive regulation of apoptotic process, in Blastocyst (PMID 29964317)
- TRP53 mRNA promotes the reaction [Silver Compounds results in increased positive regulation of apoptotic process], in Oocytes (PMID 29964317)
- Silver Compounds results in increased positive regulation of cell death, in Mesencephalon (PMID 29678449)
- Ouabain inhibits the reaction [Silver Compounds results in increased positive regulation of cytolysis], in Lung (PMID 32367270)
- Silver Compounds results in increased positive regulation of cytolysis, in Lung (PMID 32367270)
- [Silver Compounds results in increased positive regulation of cytolysis] which results in increased positive regulation of neutrophil chemotaxis, in Lung (PMID 32367270)
- Silver Compounds results in increased positive regulation of lymphocyte chemotaxis, in Lung, Lymphocytes (PMID 29632485)
- Silver Compounds results in increased positive regulation of macrophage activation, in Lung, Macrophages, Alveolar (PMID 29632485)
- Ouabain inhibits the reaction [Silver Compounds results in increased positive regulation of mitochondrial membrane permeability], in Lung (PMID 32367270)
- Silver Compounds results in increased positive regulation of mitochondrial membrane permeability, in Lung (PMID 32367270)
- Silver Compounds results in increased positive regulation of necrotic cell death, in Lung (PMID 32367270)
- Silver Compounds results in increased positive regulation of neutrophil chemotaxis, in Lung (PMID 32367270)
- 14-hydroxydocosahexaenoic acid inhibits the reaction [[Dietary Fats co-treated with Cholesterol, Dietary] promotes the reaction [Silver Compounds results in increased positive regulation of neutrophil extravasation]], in Lung (PMID 34601004)
- 14-hydroxydocosahexaenoic acid inhibits the reaction [[Silver Compounds results in increased susceptibility to [Dietary Fats co-treated with Cholesterol, Dietary]] which results in increased positive regulation of neutrophil extravasation], in Lung (PMID 34601004)
- 17-hydroxy-4,7,10,13,15,19-docosahexaenoic acid inhibits the reaction [[Dietary Fats co-treated with Cholesterol, Dietary] promotes the reaction [Silver Compounds results in increased positive regulation of neutrophil extravasation]], in Lung (PMID 34601004)
- 17-hydroxy-4,7,10,13,15,19-docosahexaenoic acid inhibits the reaction [[Silver Compounds results in increased susceptibility to [Dietary Fats co-treated with Cholesterol, Dietary]] which results in increased positive regulation of neutrophil extravasation], in Lung (PMID 34601004)
- [Dietary Fats co-treated with Cholesterol, Dietary] promotes the reaction [Silver Compounds results in increased positive regulation of neutrophil extravasation], in Lung (PMID 34601004)
- Silver Compounds results in increased positive regulation of neutrophil extravasation, in Lung (PMID 34601004)
- [Silver Compounds results in increased susceptibility to [Dietary Fats co-treated with Cholesterol, Dietary]] which results in increased positive regulation of neutrophil extravasation, in Lung (PMID 34601004)
- Silver Compounds results in increased positive regulation of phagocytosis, in Lung, Macrophages, Alveolar (PMID 34601004)
- Silver Compounds results in increased positive regulation of phagocytosis, in Lung, Neutrophils (PMID 34601004)
- Silver Compounds results in increased positive regulation of reactive oxygen species biosynthetic process, in Hippocampus, Mitochondria (PMID 29550386)
- Silver Compounds results in increased positive regulation of vascular permeability, in Pulmonary Alveoli, Capillaries (PMID 34601004)
- Silver Compounds results in decreased trophectodermal cell differentiation, in Blastocyst (PMID 29964317)
- 14-hydroxydocosahexaenoic acid inhibits the reaction [[[Dietary Fats co-treated with Cholesterol, Dietary] results in increased susceptibility to Silver Compounds] which results in increased unsaturated fatty acid metabolic process], in Lung (PMID 34601004)
- 14-hydroxydocosahexaenoic acid inhibits the reaction [[[[Dietary Fats co-treated with Cholesterol, Dietary] results in increased susceptibility to Silver Compounds] which results in increased unsaturated fatty acid metabolic process] which results in decreased abundance of 14-hydroxydocosahexaenoic acid], in Lung (PMID 34601004)
- 14-hydroxydocosahexaenoic acid inhibits the reaction [[[[Dietary Fats co-treated with Cholesterol, Dietary] results in increased susceptibility to Silver Compounds] which results in increased unsaturated fatty acid metabolic process] which results in decreased abundance of 17-hydroxy-4,7,10,13,15,19-docosahexaenoic acid], in Lung (PMID 34601004)
- 14-hydroxydocosahexaenoic acid inhibits the reaction [[[[Dietary Fats co-treated with Cholesterol, Dietary] results in increased susceptibility to Silver Compounds] which results in increased unsaturated fatty acid metabolic process] which results in decreased abundance of Docosahexaenoic Acids], in Lung (PMID 34601004)
- 14-hydroxydocosahexaenoic acid inhibits the reaction [[[[Dietary Fats co-treated with Cholesterol, Dietary] results in increased susceptibility to Silver Compounds] which results in increased unsaturated fatty acid metabolic process] which results in decreased abundance of resolvin D1], in Lung (PMID 34601004)
- 14-hydroxydocosahexaenoic acid inhibits the reaction [[[[Dietary Fats co-treated with Cholesterol, Dietary] results in increased susceptibility to Silver Compounds] which results in increased unsaturated fatty acid metabolic process] which results in increased abundance of Arachidonic Acid], in Lung (PMID 34601004)
- 14-hydroxydocosahexaenoic acid inhibits the reaction [[Silver Compounds results in increased susceptibility to [Dietary Fats co-treated with Cholesterol, Dietary]] which results in increased unsaturated fatty acid metabolic process], in Lung (PMID 34601004)
- 14-hydroxydocosahexaenoic acid inhibits the reaction [[[Silver Compounds results in increased susceptibility to [Dietary Fats co-treated with Cholesterol, Dietary]] which results in increased unsaturated fatty acid metabolic process] which results in increased abundance of Arachidonic Acid], in Lung (PMID 34601004)
- 14-hydroxydocosahexaenoic acid inhibits the reaction [[[Silver Compounds results in increased susceptibility to [Dietary Fats co-treated with Cholesterol, Dietary]] which results in increased unsaturated fatty acid metabolic process] which results in increased abundance of Docosahexaenoic Acids], in Lung (PMID 34601004)
- 17-hydroxy-4,7,10,13,15,19-docosahexaenoic acid inhibits the reaction [[[Dietary Fats co-treated with Cholesterol, Dietary] results in increased susceptibility to Silver Compounds] which results in increased unsaturated fatty acid metabolic process], in Lung (PMID 34601004)
- 17-hydroxy-4,7,10,13,15,19-docosahexaenoic acid inhibits the reaction [[[[Dietary Fats co-treated with Cholesterol, Dietary] results in increased susceptibility to Silver Compounds] which results in increased unsaturated fatty acid metabolic process] which results in decreased abundance of 17-hydroxy-4,7,10,13,15,19-docosahexaenoic acid], in Lung (PMID 34601004)
- 17-hydroxy-4,7,10,13,15,19-docosahexaenoic acid inhibits the reaction [[[[Dietary Fats co-treated with Cholesterol, Dietary] results in increased susceptibility to Silver Compounds] which results in increased unsaturated fatty acid metabolic process] which results in decreased abundance of 7,14-dihydroxydocosa-4,8,10,12,16,19-hexaenoic acid], in Lung (PMID 34601004)
- 17-hydroxy-4,7,10,13,15,19-docosahexaenoic acid inhibits the reaction [[[[Dietary Fats co-treated with Cholesterol, Dietary] results in increased susceptibility to Silver Compounds] which results in increased unsaturated fatty acid metabolic process] which results in decreased abundance of Docosahexaenoic Acids], in Lung (PMID 34601004)
- 17-hydroxy-4,7,10,13,15,19-docosahexaenoic acid inhibits the reaction [[[[Dietary Fats co-treated with Cholesterol, Dietary] results in increased susceptibility to Silver Compounds] which results in increased unsaturated fatty acid metabolic process] which results in decreased abundance of resolvin D1], in Lung (PMID 34601004)
- 17-hydroxy-4,7,10,13,15,19-docosahexaenoic acid inhibits the reaction [[[[Dietary Fats co-treated with Cholesterol, Dietary] results in increased susceptibility to Silver Compounds] which results in increased unsaturated fatty acid metabolic process] which results in increased abundance of Arachidonic Acid], in Lung (PMID 34601004)
- 17-hydroxy-4,7,10,13,15,19-docosahexaenoic acid inhibits the reaction [[Silver Compounds results in increased susceptibility to [Dietary Fats co-treated with Cholesterol, Dietary]] which results in increased unsaturated fatty acid metabolic process], in Lung (PMID 34601004)
- 17-hydroxy-4,7,10,13,15,19-docosahexaenoic acid inhibits the reaction [[[Silver Compounds results in increased susceptibility to [Dietary Fats co-treated with Cholesterol, Dietary]] which results in increased unsaturated fatty acid metabolic process] which results in decreased abundance of Docosahexaenoic Acids], in Lung (PMID 34601004)
- 17-hydroxy-4,7,10,13,15,19-docosahexaenoic acid inhibits the reaction [[[Silver Compounds results in increased susceptibility to [Dietary Fats co-treated with Cholesterol, Dietary]] which results in increased unsaturated fatty acid metabolic process] which results in increased abundance of Arachidonic Acid], in Lung (PMID 34601004)
- [17-hydroxy-4,7,10,13,15,19-docosahexaenoic acid results in increased susceptibility to Silver Compounds] which results in increased unsaturated fatty acid metabolic process, in Lung (PMID 34601004)
- [[17-hydroxy-4,7,10,13,15,19-docosahexaenoic acid results in increased susceptibility to Silver Compounds] which results in increased unsaturated fatty acid metabolic process] which results in decreased abundance of Docosahexaenoic Acids, in Lung (PMID 34601004)
- 18(R)-hydroxyeicosapentaenoic acid inhibits the reaction [[[Dietary Fats co-treated with Cholesterol, Dietary] results in increased susceptibility to Silver Compounds] which results in increased unsaturated fatty acid metabolic process], in Lung (PMID 34601004)
- 18(R)-hydroxyeicosapentaenoic acid inhibits the reaction [[[[Dietary Fats co-treated with Cholesterol, Dietary] results in increased susceptibility to Silver Compounds] which results in increased unsaturated fatty acid metabolic process] which results in decreased abundance of 14-hydroxydocosahexaenoic acid], in Lung (PMID 34601004)
- 18(R)-hydroxyeicosapentaenoic acid promotes the reaction [[[Dietary Fats co-treated with Cholesterol, Dietary] results in increased susceptibility to Silver Compounds] which results in increased unsaturated fatty acid metabolic process], in Lung (PMID 34601004)
- 18(R)-hydroxyeicosapentaenoic acid promotes the reaction [[[[Dietary Fats co-treated with Cholesterol, Dietary] results in increased susceptibility to Silver Compounds] which results in increased unsaturated fatty acid metabolic process] which results in decreased abundance of 7,14-dihydroxydocosa-4,8,10,12,16,19-hexaenoic acid], in Lung (PMID 34601004)
- [18(R)-hydroxyeicosapentaenoic acid results in increased susceptibility to Silver Compounds] which results in increased unsaturated fatty acid metabolic process, in Lung (PMID 34601004)
- [[18(R)-hydroxyeicosapentaenoic acid results in increased susceptibility to Silver Compounds] which results in increased unsaturated fatty acid metabolic process] which results in decreased abundance of Docosahexaenoic Acids, in Lung (PMID 34601004)
- [[18(R)-hydroxyeicosapentaenoic acid results in increased susceptibility to Silver Compounds] which results in increased unsaturated fatty acid metabolic process] which results in decreased abundance of Eicosapentaenoic Acid, in Lung (PMID 34601004)
- [Dietary Fats co-treated with Cholesterol, Dietary] inhibits the reaction [[17-hydroxy-4,7,10,13,15,19-docosahexaenoic acid results in increased susceptibility to Silver Compounds] which results in increased unsaturated fatty acid metabolic process], in Lung (PMID 34601004)
- [Dietary Fats co-treated with Cholesterol, Dietary] inhibits the reaction [[[17-hydroxy-4,7,10,13,15,19-docosahexaenoic acid results in increased susceptibility to Silver Compounds] which results in increased unsaturated fatty acid metabolic process] which results in decreased abundance of Docosahexaenoic Acids], in Lung (PMID 34601004)
- [[Dietary Fats co-treated with Cholesterol, Dietary] results in increased susceptibility to Silver Compounds] which results in increased unsaturated fatty acid metabolic process, in Lung (PMID 34601004)
- [[[Dietary Fats co-treated with Cholesterol, Dietary] results in increased susceptibility to Silver Compounds] which results in increased unsaturated fatty acid metabolic process] which results in decreased abundance of 14-hydroxydocosahexaenoic acid, in Lung (PMID 34601004)
- [[[Dietary Fats co-treated with Cholesterol, Dietary] results in increased susceptibility to Silver Compounds] which results in increased unsaturated fatty acid metabolic process] which results in decreased abundance of 17-hydroxy-4,7,10,13,15,19-docosahexaenoic acid, in Lung (PMID 34601004)
- [[[Dietary Fats co-treated with Cholesterol, Dietary] results in increased susceptibility to Silver Compounds] which results in increased unsaturated fatty acid metabolic process] which results in decreased abundance of 7,14-dihydroxydocosa-4,8,10,12,16,19-hexaenoic acid, in Lung (PMID 34601004)
- [[[Dietary Fats co-treated with Cholesterol, Dietary] results in increased susceptibility to Silver Compounds] which results in increased unsaturated fatty acid metabolic process] which results in decreased abundance of Docosahexaenoic Acids, in Lung (PMID 34601004)
- [[[Dietary Fats co-treated with Cholesterol, Dietary] results in increased susceptibility to Silver Compounds] which results in increased unsaturated fatty acid metabolic process] which results in decreased abundance of resolvin D1, in Lung (PMID 34601004)
- [[[Dietary Fats co-treated with Cholesterol, Dietary] results in increased susceptibility to Silver Compounds] which results in increased unsaturated fatty acid metabolic process] which results in increased abundance of Arachidonic Acid, in Lung (PMID 34601004)
- [Silver Compounds results in increased susceptibility to 18(R)-hydroxyeicosapentaenoic acid] which results in increased unsaturated fatty acid metabolic process, in Lung (PMID 34601004)
- [[Silver Compounds results in increased susceptibility to 18(R)-hydroxyeicosapentaenoic acid] which results in increased unsaturated fatty acid metabolic process] which results in decreased abundance of Arachidonic Acid, in Lung (PMID 34601004)
- [[Silver Compounds results in increased susceptibility to 18(R)-hydroxyeicosapentaenoic acid] which results in increased unsaturated fatty acid metabolic process] which results in decreased abundance of Docosahexaenoic Acids, in Lung (PMID 34601004)
- [Silver Compounds results in increased susceptibility to [Dietary Fats co-treated with Cholesterol, Dietary]] which results in increased unsaturated fatty acid metabolic process, in Lung (PMID 34601004)
- [[Silver Compounds results in increased susceptibility to [Dietary Fats co-treated with Cholesterol, Dietary]] which results in increased unsaturated fatty acid metabolic process] which results in decreased abundance of 17-hydroxy-4,7,10,13,15,19-docosahexaenoic acid, in Lung (PMID 34601004)
- [[Silver Compounds results in increased susceptibility to [Dietary Fats co-treated with Cholesterol, Dietary]] which results in increased unsaturated fatty acid metabolic process] which results in decreased abundance of 7,14-dihydroxydocosa-4,8,10,12,16,19-hexaenoic acid, in Lung (PMID 34601004)
- [[Silver Compounds results in increased susceptibility to [Dietary Fats co-treated with Cholesterol, Dietary]] which results in increased unsaturated fatty acid metabolic process] which results in decreased abundance of Docosahexaenoic Acids, in Lung (PMID 34601004)
- [[Silver Compounds results in increased susceptibility to [Dietary Fats co-treated with Cholesterol, Dietary]] which results in increased unsaturated fatty acid metabolic process] which results in decreased abundance of resolvin D1, in Lung (PMID 34601004)
- [[Silver Compounds results in increased susceptibility to [Dietary Fats co-treated with Cholesterol, Dietary]] which results in increased unsaturated fatty acid metabolic process] which results in increased abundance of Arachidonic Acid, in Lung (PMID 34601004)
